Calcium Chloride
Dicentrarchus labrax, Comparative Toxicogenomics Database, MeSH D002122

Calcium Chloride results in decreased expression of mRNA:
- BCL2 (PMID 27746373)
